Multi-omics & pathway analysis identify potential roles for tumor N-acetyl aspartate accumulation in murine models of castration-resistant prostate cancer
Multi-omics & pathway analysis identify potential roles for tumor N-acetyl aspartate accumulation in murine models of castration-resistant prostate cancer. Mark J. Salji, et al. iScience. 2022 Apr 15;25(4):104056. PMC8957019, AF1

Figure
